Organism: Rhodococcus opacus (Nocardia opaca)

Sub-pathway: FAD from FMN
Step 1 of 1: Putative bifunctional riboflavin kinase/FMN adenylyltransferase, gene ribF, UniProt O84990, EC 2.7.1.26, 2.7.7.2
  riboflavin + ATP = FMN + ADP + H(+) [RHEA:14357]
  FMN + ATP + H(+) = FAD + diphosphate [RHEA:17237]
  Evidence for the pathway: by similarity

Pathway: FAD biosynthesis (cofactor biosynthesis) in Rhodococcus opacus (Nocardia opaca).
